DLX1: pathway-derived functional interactions
Reactome functional interaction network. Organism: Homo sapiens.

DLX1 is acted on by [expression control] CEBPB, CTBP2, SUZ12, TCF12.
DLX1 is functionally linked, without direction, to [same complex, shared input] SMAD3, SMAD4.